N-(benzyloxycarbonyl)-phenylalanyl-tyrosinal
Mus musculus, Comparative Toxicogenomics Database, MeSH C101290

Interactions in context:
- N-(benzyloxycarbonyl)-phenylalanyl-tyrosinal inhibits the reaction [Trichloroethylene results in increased expression of C3 protein] (PMID 33132242)
- N-(benzyloxycarbonyl)-phenylalanyl-tyrosinal inhibits the reaction [Trichloroethylene results in increased secretion of CST3 protein] (PMID 33132242)
- N-(benzyloxycarbonyl)-phenylalanyl-tyrosinal inhibits the reaction [Trichloroethylene results in increased expression of CTSL protein] (PMID 33132242)
- N-(benzyloxycarbonyl)-phenylalanyl-tyrosinal inhibits the reaction [Trichloroethylene results in increased expression of EDN1 mRNA] (PMID 32763311)
- N-(benzyloxycarbonyl)-phenylalanyl-tyrosinal inhibits the reaction [Trichloroethylene results in increased expression of EDN1 protein] (PMID 32763311)
- N-(benzyloxycarbonyl)-phenylalanyl-tyrosinal inhibits the reaction [Trichloroethylene results in increased expression of ICAM1 protein] (PMID 32763311)
- N-(benzyloxycarbonyl)-phenylalanyl-tyrosinal inhibits the reaction [Trichloroethylene results in increased expression of IL1B protein] (PMID 32763311)
- N-(benzyloxycarbonyl)-phenylalanyl-tyrosinal inhibits the reaction [Trichloroethylene results in increased secretion of MAGEE1 protein] (PMID 33132242)
- N-(benzyloxycarbonyl)-phenylalanyl-tyrosinal inhibits the reaction [Trichloroethylene results in decreased expression of NPHS1 protein] (PMID 33132242)
- N-(benzyloxycarbonyl)-phenylalanyl-tyrosinal inhibits the reaction [Trichloroethylene results in increased phosphorylation of RELA protein] (PMID 32763311)
- N-(benzyloxycarbonyl)-phenylalanyl-tyrosinal inhibits the reaction [Trichloroethylene results in increased expression of TNF protein] (PMID 32763311)

Effects on cell and tissue processes:
- N-(benzyloxycarbonyl)-phenylalanyl-tyrosinal inhibits the reaction [Trichloroethylene results in decreased creatinine metabolic process], in Serum (PMID 33132242)
- N-(benzyloxycarbonyl)-phenylalanyl-tyrosinal inhibits the reaction [[Trichloroethylene results in decreased creatinine metabolic process] which results in increased abundance of Creatinine], in Serum (PMID 33132242)
- N-(benzyloxycarbonyl)-phenylalanyl-tyrosinal inhibits the reaction [Trichloroethylene results in decreased glomerular filtration], in Kidney Glomerulus (PMID 32763311)
- N-(benzyloxycarbonyl)-phenylalanyl-tyrosinal inhibits the reaction [[Trichloroethylene results in decreased glomerular filtration] which results in decreased degradation of CST3 protein], in Kidney (PMID 32763311)
- N-(benzyloxycarbonyl)-phenylalanyl-tyrosinal inhibits the reaction [[Trichloroethylene results in decreased glomerular filtration] which results in increased abundance of Creatinine], in Serum (PMID 32763311)
- N-(benzyloxycarbonyl)-phenylalanyl-tyrosinal inhibits the reaction [[Trichloroethylene results in decreased glomerular filtration] which results in increased abundance of Urea], in Serum (PMID 32763311)
- N-(benzyloxycarbonyl)-phenylalanyl-tyrosinal inhibits the reaction [Trichloroethylene results in increased negative regulation of cell projection organization], in Podocytes, Cell Surface Extensions (PMID 33132242)
- N-(benzyloxycarbonyl)-phenylalanyl-tyrosinal results in increased negative regulation of complement activation, in Kidney (PMID 32763311)
- N-(benzyloxycarbonyl)-phenylalanyl-tyrosinal inhibits the reaction [Trichloroethylene results in increased positive regulation of complement activation], in Kidney Glomerulus (PMID 32763311)
- N-(benzyloxycarbonyl)-phenylalanyl-tyrosinal inhibits the reaction [[Trichloroethylene results in increased positive regulation of complement activation] which affects the localization of C3 protein], in Kidney Glomerulus (PMID 32763311)
- N-(benzyloxycarbonyl)-phenylalanyl-tyrosinal inhibits the reaction [[Trichloroethylene results in increased positive regulation of complement activation] which affects the localization of C3 protein modified form], in Kidney Glomerulus (PMID 32763311)
- N-(benzyloxycarbonyl)-phenylalanyl-tyrosinal inhibits the reaction [Trichloroethylene results in increased positive regulation of p38MAPK cascade], in Kidney Glomerulus (PMID 32763311)
- N-(benzyloxycarbonyl)-phenylalanyl-tyrosinal inhibits the reaction [Trichloroethylene results in decreased urate metabolic process], in Serum (PMID 33132242)
- N-(benzyloxycarbonyl)-phenylalanyl-tyrosinal inhibits the reaction [[Trichloroethylene results in decreased urate metabolic process] which results in increased abundance of Urea], in Serum (PMID 33132242)
